EC 3.4.17.20: Carboxypeptidase U (BRENDA) (part 4 of 4)
Reaction: release of C-terminal Arg and Lys from a polypeptide

Bruno, N.E.; Yano, Y.; Takei, Y.; Qin, L.; Suzuki, T.; Morser, J.; D'Alessandro-Gabazza, C.N.; Mizoguchi, A.; Suzuki, K.; Taguchi, O.; Gabazza, E.C.; Sumida, Y. Immune complex-mediated glomerulonephritis is ameliorated by thrombin-activatable fibrinolysis inhibitor deficiency (2008), Thromb. Haemost., 100, 90-100.
Organisms: Mus musculus
Protein: Cpb2 (Q9JHH6)
Variants: the development of immune complex-mediated glomerulonephritis in wild-type and TAFI-deficient mice is compared. After six weeks of treatment with horse spleen apoferritin and lipoplysaccharide to induce glomerulonephritis, mice deficient in TAFI have significantly better renal function as shown by lower concentrations of albumin in urine and blood urea nitrogen compared to wild-type mice. The activity of plasmin and matrix metalloproteinases is significantly increased, and mesangial matrix expansion and the deposition of collagen and fibrin in kidney tissues are significantly decreased in TAFI-knockout mice as compared to their wild-type counterparts
Application: medicine (TAFI-mediated inhibition of plasmin generation plays a role in the pathogenesis of glomerulonephritis, and it might constitute a novel molecular target for therapy)
Names used: TAFI; thrombin-activatable fibrinolysis inhibitor

Heylen, E.; Miljic, P.; Willemse, J.; Djordjevic, V.; Radojkovic, D.; Colovic, M.; Elezovic, I.; Hendriks, D. Procarboxypeptidase U (TAFI) contributes to the risk of thrombosis in patients with hereditary thrombophilia (2009), Thromb. Res., 124, 427-432.
Organisms: Homo sapiens
Source tissue: blood plasma
Variants: I325I (a higher frequency of the most stable Ile325Ile proCPU is seen among carriers of FII G20210A mutation compared to the control group in comparison to Thr325Thr and Thr325Ile proCPU. In addition, proCPU as a risk factor for thrombosis is evaluated. In heterozygous carriers of FV Leiden or FII G20210A high levels of proCPU confers to an almost 4fold increased risk for spontaneous onset thrombosis. The more stable Ile325Ile proCPU seems to impose a higher risk for clinical manifestation of the thrombophilic condition); proCPU levels in thrombophilia carriers and healthy subjects are assessed: Results show that patients with inherited thrombophilia have a tendency toward lower mean proCPU plasma levels compared to healthy controls. This difference is only significant in carriers of factor II G20210A
Application: medicine (the increased risk of thrombosis in thrombophilia patients is not only ascribable to an increased thrombin generation, but also high levels of proCPU and the presence of the 325Ile genotype tip the balance towards thrombotic tendency even further)
Names used: procarboxypeptidase U; proCPU; TAFI; thrombin-activatable fibrinolysis inhibitor

Heylen, E.; Van Goethem, S.; Willemse, J.; Olsson, T.; Augustyns, K.; Hendriks, D. Development of a sensitive and selective assay for the determination of procarboxypeptidase U (thrombin-activatable fibrinolysis inhibitor) in plasma (2010), Anal. Biochem., 396, 152-154.
Organisms: Homo sapiens
Substrates and products: Hippuryl-L-Arg + H2O -> Hippuric acid + L-Arg; N-benzoyl-2'-cyano-L-Phe-L-Arg + H2O -> N-benzoyl-2'-cyano-L-Phe + L-Arg (selective CPU substrate); N-benzoyl-Gly-L-Arg + H2O -> N-benzoyl-Gly + L-Arg
KM: 0.02 mM for N-benzoyl-2'-cyano-L-Phe-L-Arg (in 50 mM HEPES (pH 8.0) at 25°C); 0.84 mM for N-benzoyl-Gly-L-Arg (in 50 mM HEPES (pH 8.0) at 25°C)
kcat: 59 s-1 for N-benzoyl-2'-cyano-L-Phe-L-Arg (in 50 mM HEPES (pH 8.0) at 25°C); 64 s-1 for N-benzoyl-Gly-L-Arg (in 50 mM HEPES (pH 8.0) at 25°C)
kcat/KM: 76 mM-1 s-1 for N-benzoyl-Gly-L-Arg (in 50 mM HEPES (pH 8.0) at 25°C); 2950 mM-1 s-1 for N-benzoyl-2'-cyano-L-Phe-L-Arg (in 50 mM HEPES (pH 8.0) at 25°C)
Source tissue: blood plasma (CPU circulates in plasma as an inactive precursor, designated procarboxypeptidase U (proCPU or TAFI) from which it is released after activation by thrombin, plasmin, or the thrombin-thrombomodulin complex)
Names used: activated thrombin-activatable fibrinolysis inhibitor; TAFIa; thrombin-activatable fibrinolysis inhibitor

Heylen, E.; Van Goethem, S.; Augustyns, K.; Hendriks, D. Measurement of carboxypeptidase U (active thrombin-activatable fibrinolysis inhibitor) in plasma: Challenges overcome by a novel selective assay (2010), Anal. Biochem., 403, 114-116.
Organisms: Homo sapiens
Substrates and products: N-benzoyl-2'-cyano-L-Phe-L-Arg + H2O -> N-benzoyl-2'-cyano-L-Phe + L-Arg (selective CPU substrate)
Source tissue: blood plasma
Names used: active thrombin-activatable fibrinolysis inhibitor; CPU; TAFIa

Fernandez, D.; Pallares, I.; Vendrell, J.; Aviles, F.X. Progress in metallocarboxypeptidases and their small molecular weight inhibitors (2010), Biochimie, 93, 1484-1500.
Organisms: Homo sapiens
Natural substrates and products: fibrin + H2O -> fibrin + L-Lys
Inhibitors (-): (R)-2-(3-guanidinophenyl)-3-mercaptopropanoic acid; (R)-2-guanidino-3-mercaptopropanoic acid; (R)-3-(2-aminoethylthio)-2-(3-((R)-3-cyclohexyl-1-oxo-1-((1R,2R,4R)-1,7,7-trimethylbicyclo[2.2.1]heptan-2-ylamino)propan-2-yl)ureido)propanoic acid; (S)-2,5-dihydroxy-N-(1-hydroxy-3-phenylpropan-2-yl)benzamide; 2-(2-guanidinoethylthio)succinic acid; 3-(2-guanidinoethylthio)-2-(mercaptomethyl)propanoic acid; 3-(6-aminopyridin-3-yl)-2-(1-((5-(5-chlorothiophen-2-yl)isoxazol-3-yl)methyl)-1H-imidazol-4-yl)propanoic acid; 3-(6-aminopyridin-3-yl)-2-(1-isopentyl-1H-imidazol-4-yl)propanoic acid; 3-(6-aminopyridin-3-yl)-2-(mercaptomethyl)propanoic acid; anabaenopeptin-type cyclic peptide; BX-528 (i.e. (S)-2-[3-(aminomethyl)phenyl]-3-hydroxy[(R)-2-methyl-1-[(3-phenylpropyl)sulfonyl]aminopropyl]phosphoryl propanoic acid); EF-6265 (i.e. (2S)-7-amino-2-((hydroxyl((R)-2-methyl-1-(3-phenylpropanamido)propyl)phosphoryl)methyl)heptanoic acid); UK-396082 (i.e. (S)-5-amino-2-((1-propyl-1H-imidazol-4-yl)methyl)pentanoic acid)
Ki: 0.00001 mM for UK-396082; 0.00008 mM for (R)-2-guanidino-3-mercaptopropanoic acid
IC50: 0.0000007 mM for (R)-3-(2-aminoethylthio)-2-(3-((R)-3-cyclohexyl-1-oxo-1-((1R,2R,4R)-1,7,7-trimethylbicyclo[2.2.1]heptan-2-ylamino)propan-2-yl)ureido)propanoic acid; 0.000002 mM for 3-(6-aminopyridin-3-yl)-2-(1-isopentyl-1H-imidazol-4-yl)propanoic acid; 0.000002 mM for BX-528; 0.000003 mM for (R)-2-(3-guanidinophenyl)-3-mercaptopropanoic acid; 0.000004 mM for 3-(6-aminopyridin-3-yl)-2-(1-((5-(5-chlorothiophen-2-yl)isoxazol-3-yl)methyl)-1H-imidazol-4-yl)propanoic acid; 0.0000083 mM for EF-6265; 0.0002 mM for 3-(6-aminopyridin-3-yl)-2-(mercaptomethyl)propanoic acid; 0.0002 mM for 3-(2-guanidinoethylthio)-2-(mercaptomethyl)propanoic acid; 0.0002 mM for anabaenopeptin-type cyclic peptide; 0.0044 mM for 2-(2-guanidinoethylthio)succinic acid; 0.044 mM for (S)-2,5-dihydroxy-N-(1-hydroxy-3-phenylpropan-2-yl)benzamide
Source tissue: blood plasma; liver (CPU is secreted by the liver)
Post-translational modification: glycoprotein
Subunits: x * 60000
Molecular weight: 60000 Da (x * 60000)
Names used: CPU; TAFI; thrombin-activatable fibrinolysis inhibitor

Willemse, J.L.; Heylen, E.; Nesheim, M.E.; Hendriks, D.F. Carboxypeptidase U (TAFIa): a new drug target for fibrinolytic therapy? (2009), J. Thromb. Haemost., 7, 1962-1971.
Organisms: Homo sapiens
Natural substrates and products: fibrin + H2O -> fibrin + L-Lys
Activators (+): plasmin; thrombin; thrombin-thrombomodulin
Inhibitors (-): 2-(3-carbamimidamidophenyl)-3-sulfanylpropanoic acid; 3-(6-aminopyridin-3-yl)-2-[1-(3-methylbutyl)-1H-imidazol-4-yl]propanoic acid; AZD-9684; BX 528; DL-2-mercapto methyl-3-guanidinoethyl-thiopropanoic acid; EF6265; epsilon-amino caproic acid; guanidinoethyl-mercaptosuccinic acid; leech carboxypeptidase inhibitor; potato tuber carboxypeptidase inhibitor (competitive inhibition in the nanomolar range); SAR-104772; tick carboxypeptidase inhibitor; UK-396082
IC50: 0.000002 mM for 3-(6-aminopyridin-3-yl)-2-[1-(3-methylbutyl)-1H-imidazol-4-yl]propanoic acid; 0.000003 mM for 2-(3-carbamimidamidophenyl)-3-sulfanylpropanoic acid
Source tissue: blood plasma
Names used: CPU; TAFIa; thrombin-activatable fibrinolysis inhibitor

Brouns, R.; Heylen, E.; Willemse, J.L.; Sheorajpanday, R.; De Surgeloose, D.; Verkerk, R.; De Deyn, P.P.; Hendriks, D.F. The decrease in procarboxypeptidase U (TAFI) concentration in acute ischemic stroke correlates with stroke severity, evolution and outcome (2010), J. Thromb. Haemost., 8, 75-80.
Organisms: Homo sapiens
Expression: down-regulated (proCPU concentration decreases significantly in the first 72 h after stroke onset and thereafter returns to baseline)
Source tissue: blood plasma
Application: medicine (the decrease in proCPU concentration in the first 72 h after stroke onset correlates with more severe stroke, unfavourable stroke evolution, and poor longterm stroke outcome)
Names used: procarboxypeptidase U; proCPU; TAFI; thrombin activatable fibrinolysis inhibitor

Leenaerts, D.; Bosmans, J.M.; van der Veken, P.; Sim, Y.; Lambeir, A.M.; Hendriks, D. Plasma levels of carboxypeptidase U (CPU, CPB2 or TAFIa) are elevated in patients with acute myocardial infarction (2015), J. Thromb. Haemost., 13, 2227-2232 .
Organisms: Homo sapiens
Protein: CPB2 (Q96IY4)
Source tissue: blood plasma (activity levels are higher in patients with acute myocardial infarction than in controls)
Names used: CPB2; CPU; TAFIa

Leenaerts, D.; Loyau, S.; Mertens, J.C.; Boisseau, W.; Michel, J.B.; Lambeir, A.M.; Jandrot-Perrus, M.; Hendriks, D. Carboxypeptidase U (CPU, carboxypeptidase B2, activated thrombin-activatable fibrinolysis inhibitor) inhibition stimulates the fibrinolytic rate in different invitro models (2018), J. Thromb. Haemost., 16, 2057-2069 .
Organisms: Homo sapiens
Protein: CPB2 (Q96IY4)
Natural substrates and products: the effects of the carboxypeptidase U system on the regulation of fibrinolysis is investigated and compared in four different in vitro models of fibrinolysis
Function: physiological function (the enzyme attenuates fibrinolysis)
Source tissue: blood; blood plasma
Names used: carboxypeptidase B2; CPB2; CPU; TAFIa

Mertens, J.; Claesen, K.; Leenaerts, D.; Sim, Y.; Lambeir, A.; Hendriks, D. Inhibition of the procarboxypeptidase U (proCPU, TAFI, proCPB2) system due to hemolysis (2019), J. Thromb. Haemost., 17, 878-884 .
Organisms: Homo sapiens
Protein: CPB2 (Q96IY4)
Inhibitors (-): inhibition of the carboxypeptidase U system because of hemolysis results in an increase of lysis in functional fibrinolysis assays
Source tissue: blood

Leenaerts, D.; Aernouts, J.; Van Der Veken, P.; Sim, Y.; Lambeir, A.M.; Hendriks, D. Plasma carboxypeptidase U (CPU, CPB2, TAFIa) generation during in vitro clot lysis and its interplay between coagulation and fibrinolysis (2017), Thromb. Haemost., 117, 1498-1508 .
Organisms: Homo sapiens
Protein: CPB2 (Q96IY4)
Substrates and products: benzoyl-o-cyano-Phe-Arg + H2O -> benzoyl-o-cyano-Phe + Arg
Source tissue: blood plasma (in all individuals, carboxypeptidase U generation is biphasic. Marked inter-individual differences are present and a reference range is determined. The endogenous Carboxypeptidase U generation potential is the composite effect of multiple factors. With respect to the first carboxypeptidase U activity peak characteristics, a correlations with baseline proCPU concentration, proCPU Thr325Ile polymorphism, time to clot initiation and the clot lysis time is detected. The second CPU peak is related with baseline proCPU levels and with the maximum turbidity of the clot lysis profile)
Post-translational modification: proteolytic modification (the inactive precursor procarboxypeptidase U is converted to its active form by thrombin, the thrombin-thrombomodulin complex or plasmin)
Names used: CPB2; CPU; TAFIa